Kinetic measurements of one enzymatic reaction
Also curated for: Enterobacter aerogenes EC 3.2.1.41 pullulanase (PMID 7706211).

Reaction: H2O + Pullulan <-> n Maltotriose (SABIO-RK)